MNXR174351: endo-1,3-beta-xylanase

Reaction: 1-3-D-xylooligosaccharides = 13-BETA-D-XYLANS
Mass and charge balanced.
Compounds:
- 1-3-D-xylooligosaccharides (MNXM733750; seedM:cpd21749), C15H24O13*2, charge 0, SMILES [*]O[C@@H]1OC[C@@H](O)[C@H](O[C@@H]2OC[C@@H](O)[C@H](O[C@@H]3OC[C@@H](O)[C@H](O[*])[C@H]3O)[C@H]2O)[C@H]1O
- 13-BETA-D-XYLANS (MNXM733751; seedM:cpd21804), C15H24O13*2, charge 0, SMILES [*]O[C@@H]1OC[C@@H](O)[C@H](O[C@@H]2OC[C@@H](O)[C@H](O[C@@H]3OC[C@@H](O)[C@H](O[*])[C@H]3O)[C@H]2O)[C@H]1O
EC numbers: 3.2.1.32 (endo-1,3-beta-xylanase)

The same reaction in each source database:
- ModelSEED rxn17954 (endo-1,3-beta-xylanase; 1,3-beta-D-xylan xylanohydrolase; 1,3-beta-xylanase; 1,3-xylanase; 3-beta-D-xylan xylanohydrolase; 3.2.1.32-RXN.c; beta-1,3-xylanase; endo-1,3-beta-xylosidase (misleading); endo-beta-1,3-xylanase; xylan endo-1,3-beta-xylosidase; xylanase (ambiguous)): 13-BETA-D-XYLANS = 1-3-D-xylooligosaccharides
- ModelSEED rxn17955 (endo-1,3-beta-xylanase; 1,3-beta-D-xylan xylanohydrolase; 1,3-beta-xylanase; 1,3-xylanase; 3-beta-D-xylan xylanohydrolase; 3.2.1.32-RXN.e; beta-1,3-xylanase; endo-1,3-beta-xylosidase (misleading); endo-beta-1,3-xylanase; xylan endo-1,3-beta-xylosidase; xylanase (ambiguous)): 13-BETA-D-XYLANS = 1-3-D-xylooligosaccharides
